L-tyrosyl-[protein] (cpd41811) in ModelSEED biochemistry

Formed in:
- H2O + O-phospho-L-tyrosyl-[protein] <=> Phosphate + L-tyrosyl-[protein] (rxn48638)
- H2O + O-(ADP-D-ribosyl)-L-tyrosyl-[protein] <=> ADPribose + L-tyrosyl-[protein] (rxn54438)
Consumed in:
- ATP + L-tyrosyl-[protein] <=> ADP + H+ + O-phospho-L-tyrosyl-[protein] (rxn48629)
- 3-phosphoadenylylsulfate + L-tyrosyl-[protein] <=> Adenosine 3-5-bisphosphate + H+ + O-sulfo-L-tyrosine-[protein] (rxn49096)
- UDP-N-acetylglucosamine + L-tyrosyl-[protein] <=> UDP + H+ + O-(N-acetyl-alpha-D-glucosaminyl)-L-tyrosyl-[protein] (rxn53167)
- ATP + L-tyrosyl-[protein] <=> PPi + O-(5'-adenylyl)-L-tyrosyl-[protein] (rxn53676)
- GTP + L-tyrosyl-[protein] <=> PPi + O-(5'-guanylyl)-L-tyrosyl-[protein] (rxn53678)
- NAD + L-tyrosyl-[protein] <=> H+ + Nicotinamide + O-(ADP-D-ribosyl)-L-tyrosyl-[protein] (rxn54432)
- 2 O2 + L-tyrosyl-[protein] <=> H2O2 + H+ + L-topaquinyl-[protein] (rxn55691)
- H+ + hypobromite + L-tyrosyl-[protein] <=> H2O + 3-bromo-L-tyrosyl-[protein] (rxn56696)
- H2O2 + H+ + HBr + L-tyrosyl-[protein] <=> 2 H2O + 3-bromo-L-tyrosyl-[protein] (rxn56697)